Reaction: [Glu(-Cys)]n-Gly (MNXM1371181) + glutathione (MNXM490899) = glycine (MNXM29) + phytochelatin 2 (MNXM729988)
Not balanced or not checked.
Compounds:
- [Glu(-Cys)]n-Gly (MNXM1371181; seedM:cpd12113)
- glutathione (MNXM490899; chebi:57925), C10H16N3O6S, charge -1, SMILES [NH3+][C@@H](CCC(=O)N[C@@H](CS)C(=O)NCC(=O)[O-])C(=O)[O-]
- glycine (MNXM29; chebi:57305), C2H5NO2, charge 0, SMILES [NH3+]CC(=O)[O-]
- phytochelatin 2 (MNXM729988; chebi:64744), C18H29N5O10S2, charge 0, SMILES N[C@@H](CCC(=O)N[C@@H](CS)C(=O)N[C@@H](CCC(=O)N[C@@H](CS)C(=O)NCC(=O)O)C(=O)O)C(=O)O

The same reaction in each source database:
- ModelSEED: GSH + [Glu(-Cys)]n-Gly = Glycine + [Glu(-Cys)]n+1-Gly

Names: Glutathione:poly(4-glutamyl-cysteinyl)glycine 4-glutamylcysteinyltransferase; 4-glutamylcysteinyltransferase; Glutathione:poly(4-glutamyl-cysteinyl)glycine; R03956; glutathione gamma-glutamylcysteinyltransferase
EC numbers: 2.3.2.15 (glutathione gamma-glutamylcysteinyltransferase)
Source identifiers: ModelSEED rxn06540
MetaNetX MNXR148474
